Enzyme: TDP-N-acetylfucosamine:lipid II N-acetylfucosaminyltransferase
EC 2.4.1.325
Class: Transferases > Glycosyltransferases > Hexosyltransferases
Systematic name: dTDP-N-acetyl-alpha-D-fucose:N-acetyl-beta-D-mannosaminouronyl-(1->4)-N-acetyl-alpha-D-glucosaminyl-diphospho-ditrans,octacis-undecaprenol N-acetylfucosaminyltransferase
Also called: TDP-Fuc4NAc:lipid II Fuc4NAc-transferase; TDP-Fuc4NAc:lipid II Fuc4NAc transferase; wecF (gene name)

Reaction
- dTDP-4-acetamido-4,6-dideoxy-alpha-D-galactose + N-acetyl-beta-D-mannosaminouronyl-(1->4)-N-acetyl-alpha-D-glucosaminyl-diphospho-ditrans,octacis-undecaprenol = dTDP + 4-acetamido-4,6-dideoxy-alpha-D-galactosyl-(1->4)-N-acetyl-beta-D-mannosaminouronyl-(1->4)-N-acetyl-alpha-D-glucosaminyl-diphospho-ditrans,octacis-undecaprenol

Reactions in KEGG
- N-Acetyl-beta-D-mannosaminuronosyl-(1->4)-N-acetyl-alpha-D-glucosaminyl-diphospho-ditrans,octacis-undecaprenol + dTDP-4-acetamido-4,6-dideoxy-alpha-D-galactose <=> 4-Acetamido-4,6-dideoxy-alpha-D-galactosyl-(1->4)-N-acetyl-beta-D-mannosaminuronosyl-(1->4)-N-acetyl-alpha-D-glucosaminyl-diphospho-ditrans,octacis-undecaprenol + dTDP (R10303)

Substrates
- dTDP-4-acetamido-4,6-dideoxy-alpha-D-galactose; N-acetyl-beta-D-mannosaminouronyl-(1->4)-N-acetyl-alpha-D-glucosaminyl-diphospho-ditrans,octacis-undecaprenol

Products
- dTDP; 4-acetamido-4,6-dideoxy-alpha-D-galactosyl-(1->4)-N-acetyl-beta-D-mannosaminouronyl-(1->4)-N-acetyl-alpha-D-glucosaminyl-diphospho-ditrans,octacis-undecaprenol

Comment
- Involved in the enterobacterial common antigen (ECA) biosynthesis in the bacterium Escherichia coli. The trisaccharide of the product (lipid III) is the repeat unit of ECA.

Orthologs
- dTDP-N-acetylfucosamine:lipid II N-acetylfucosaminyltransferase (wecF, rffT, K12582): E. coli wecF

History
- EC 2.4.1.325 created 2014

References
- Rahman A et al. Identification of the structural gene for the TDP-Fuc4NAc:lipid II Fuc4NAc transferase involved in synthesis of enterobacterial common antigen in Escherichia coli K-12. J Bacteriol 183:6509-16 (2001) PMID:11673418
